# GCN2 subfamily
Class: enzyme

Members:
eukaryotic translation initiation factor 2 alpha kinase 4: EIF2AK4 (eukaryotic translation initiation factor 2 alpha kinase 4)